Clancy-Rudy Markovian Model of Ion Channels 2001 (CellML model, repository ModelEngineering/ExplorerSB)

Publication: PMID 11334834, PMID 10318671, PMID 10777735, PMID 9349389, PMID 7788872

This CellML model represents the IKrN629D mutant M cell. FFor more details on the curation status of this model please see this separate notes document.
ABSTRACT: BACKGROUND: A variety of mutations in HERG, the major subunit of the rapidly activating component of the cardiac delayed rectifier I(Kr), have been found to underlie the congenital Long-QT syndrome, LQT2. LQT2 may give rise to severe arrhythmogenic phenotypes leading to sudden cardiac death. OBJECTIVE: We attempt to elucidate the mechanisms by which heterogeneous LQT2 genotypes can lead to prolongation of the action potential duration (APD) and consequently the QT interval on the ECG. METHODS: We develop Markovian models of wild-type (WT) and mutant I(Kr) channels and incorporate these models into a comprehensive model of the cardiac ventricular cell. RESULTS: Using this virtual transgenic cell model, we describe the effects of HERG mutations on the cardiac ventricular action potential (AP) and provide insight into the mechanism by which each defect results in a net loss of repolarizing current and prolongation of APD. CONCLUSIONS: This study demonstrates which mutations can prolong APD sufficiently to generate early afterdepolarizations (EADs), which may trigger life-threatening arrhythmias. The severity of the phenotype is shown to depend on the specific kinetic changes and how they affect I(Kr) during the time course of the action potential. Clarifying how defects in HERG can lead to impaired cellular electrophysiology can improve our understanding of the link between channel structure and cellular function.
The original paper reference is cited below:
Cellular consequences of HERG mutations in the long QT syndrome: precursors to sudden cardiac death, Colleen E. Clancy and Yoram Rudy, 2001, Cardiovascular Research, 50, 301-313. PubMed ID: 11334834

Component membrane
  values: V = -90 millivolt, R = 8314 joule per kilomole kelvin, T = 310 kelvin, F = 96485 coulomb per mole, Cm = 0.001 microF, stim_start = 0.1 second, stim_end = 9 second, stim_period = 1, stim_duration = 0.002 second, stim_amplitude = -25.5 microA per microF
  I_st = {stim_amplitude if time >= stim_start and time <= stim_end and time - stim_start - floor((time - stim_start) / stim_period) * stim_period <= stim_duration; otherwise 0}
  d(V)/dtime = (-1) / Cm * (i_Na + i_Ca_L + i_Ca_T + i_Kr + i_Ks + i_K_Na + i_K_ATP + i_to + i_K1 + i_Kp + i_NaCa + i_p_Ca + i_Na_b + i_Ca_b + i_NaK + i_ns_Ca + I_st)
  dVdt = (-1) / Cm * (i_Na + i_Ca_L + i_Ca_T + i_Kr + i_Ks + i_K_Na + i_K_ATP + i_to + i_K1 + i_Kp + i_NaCa + i_p_Ca + i_Na_b + i_Ca_b + i_NaK + i_ns_Ca + I_st)
Component fast_sodium_current
  values: g_Na = 18.5 milliS per microF
  i_Na = g_Na * P_O_Na * (V - E_Na)
  E_Na = R * T / F * ln(Nao / Nai)
Component Na_channel_states
  values: P_O_Na = 1.78e-06, P_C1 = 0.0001119, P_C2 = 0.0071021, P_C3 = 0.829407, P_IF = 0.101998, P_IS = 0.0613826
  d(P_C3)/dtime = beta_11 * P_C2 - alpha_11 * P_C3
  d(P_C2)/dtime = (-(beta_11 + alpha_12)) * P_C2 + alpha_11 * P_C3 + beta_12 * P_C1
  d(P_C1)/dtime = (-(beta_12 + alpha_13 + beta_3)) * P_C1 + alpha_12 * P_C2 + beta_13 * P_O_Na + alpha_3 * P_IF
  d(P_O_Na)/dtime = (-(alpha_2 + beta_13)) * P_O_Na + beta_2 * P_IF + alpha_13 * P_C1
  d(P_IF)/dtime = (-(beta_2 + alpha_3 + alpha_4)) * P_IF + beta_3 * P_C1 + beta_4 * P_IS + alpha_2 * P_O_Na
  d(P_IS)/dtime = alpha_4 * P_IF - beta_4 * P_IS
  alpha_11 = 3802 / (0.1027 * exp((-V) / 17) + 0.2 * exp((-V) / 150))
  alpha_12 = 3802 / (0.1027 * exp((-V) / 15) + 0.23 * exp((-V) / 150))
  alpha_13 = 3802 / (0.1027 * exp((-V) / 12) + 0.25 * exp((-V) / 150))
  beta_11 = 191.7 * exp((-V) / 20.3)
  beta_12 = 200 * exp((-(V - 5)) / 20.3)
  beta_13 = 220 * exp((-(V - 10)) / 20.3)
  alpha_2 = 9178 * exp(V / 29.68)
  beta_2 = alpha_13 * alpha_2 * alpha_3 / (beta_13 * beta_3)
  alpha_3 = 3.7933e-07 * exp((-V) / 5.2)
  beta_3 = 8.4 + 0.02 * V
  alpha_4 = alpha_2 / 100
  beta_4 = alpha_3
Component L_type_Ca_channel
  values: gamma_Nai = 0.75, gamma_Nao = 0.75, gamma_Ki = 0.75, gamma_Ko = 0.75, P_Ca = 0.00054 cm per second, P_Na = 6.75e-07 cm per second, P_K = 1.93e-07 cm per second, gamma_Cai = 1, gamma_Cao = 0.341
  I_CaCa = P_Ca * 2^2 * V * F^2 / (R * T) * (gamma_Cai * Cai * exp(2 * V * F / (R * T)) - gamma_Cao * Cao) / (exp(2 * V * F / (R * T)) - 1)
  I_CaNa = P_Na * 1^2 * V * F^2 / (R * T) * (gamma_Nai * Nai * exp(1 * V * F / (R * T)) - gamma_Nao * Nao) / (exp(1 * V * F / (R * T)) - 1)
  I_CaK = P_K * 1^2 * V * F^2 / (R * T) * (gamma_Ki * Ki * exp(1 * V * F / (R * T)) - gamma_Ko * Ko) / (exp(1 * V * F / (R * T)) - 1)
  i_CaCa = d * f * f_Ca * I_CaCa
  i_CaNa = d * f * f_Ca * I_CaNa
  i_CaK = d * f * f_Ca * I_CaK
  i_Ca_L = i_CaCa + i_CaK + i_CaNa
Component L_type_Ca_channel_d_gate
  values: d = 3.21062e-06
  E0_d = V + 10
  d_infinity = 1 / (1 + exp((-E0_d) / 6.24))
  tau_d = {0.001 / (0.035 * 6.24) if abs(E0_d) < 1e-05; otherwise 0.001 * d_infinity * (1 - exp((-E0_d) / 6.24)) / (0.035 * E0_d)}
  alpha_d = d_infinity / tau_d
  beta_d = (1 - d_infinity) / tau_d
  d(d)/dtime = alpha_d * (1 - d) - beta_d * d
Component L_type_Ca_channel_f_gate
  values: f = 0.999837
  f_infinity = 1 / (1 + exp((V + 32) / 8)) + 0.6 / (1 + exp((50 - V) / 20))
  tau_f = 0.001 / (0.0197 * exp(-(0.0337 * (V + 10))^2) + 0.02)
  alpha_f = f_infinity / tau_f
  beta_f = (1 - f_infinity) / tau_f
  d(f)/dtime = alpha_f * (1 - f) - beta_f * f
Component L_type_Ca_channel_f_Ca_gate
  values: Km_Ca = 0.0006 millimolar
  f_Ca = 1 / (1 + Cai / Km_Ca)
Component T_type_Ca_channel
  values: g_CaT = 0.05 milliS per microF
  i_Ca_T = g_CaT * b * b * g * (V - E_Ca)
Component T_type_Ca_channel_b_gate
  values: b = 0.000970231
  b_inf = 1 / (1 + exp((-(V + 14)) / 10.8))
  tau_b = 0.0037 + 0.0061 / (1 + exp((V + 25) / 4.5))
  d(b)/dtime = (b_inf - b) / tau_b
Component T_type_Ca_channel_g_gate
  values: g = 0.994305
  g_inf = 1 / (1 + exp((V + 60) / 5.6))
  tau_g = {(-0.000875) * V + 0.012 if V <= 0; otherwise 0.012}
  d(g)/dtime = (g_inf - g) / tau_g
Component rapid_delayed_rectifier_potassium_current
  i_Kr = g_Kr * P_O * (V - E_Kr)
  g_Kr = 2.7 * 0.0135 * Ko^0.59
  E_Kr = R * T / F * ln((Ko + 0.65 * Nao) / (Ki + 0.65 * Nai))
Component Kr_channel_states
  values: P_O = 1e-06, P_C1 = 1e-06, P_C2 = 1e-06, P_C3 = 1e-06, P_I = 1e-06, alpha_in = 2172 per second, beta_in = 1077 per second
  d(P_C3)/dtime = beta * P_C2 - alpha * P_C3
  d(P_C2)/dtime = (-(beta + alpha_in)) * P_C2 + alpha * P_C3 + beta_in * P_C1
  d(P_C1)/dtime = (-(beta_in + alpha_alpha + alpha_alpha)) * P_C1 + alpha_in * P_C2 + beta_beta * P_O + mu * P_I
  d(P_O)/dtime = (-(beta_beta + beta_i)) * P_O + alpha_alpha * P_C1 + alpha_i * P_I
  d(P_I)/dtime = (-(mu + alpha_i)) * P_I + alpha_alpha * P_C1 + beta_i * P_O
  alpha = 55.5 * exp(0.0554715 * (V - 12))
  beta = 2.357 * exp((-0.036588) * V)
  alpha_alpha = 65.5 * exp(0.0554715 * (V - 36))
  beta_beta = 2.9357 * exp((-0.02158) * V)
  alpha_i = 439 * exp((-0.02352) * (V + 25)) * 4.5 / Ko
  beta_i = 0
  mu = 1000000
Component slow_delayed_rectifier_potassium_current
  values: PNaK = 0.01833
  E_Ks = R * T / F * ln((Ko + PNaK * Nao) / (Ki + PNaK * Nai))
  g_Ks = 1.644 * 0.433 * (1 + 0.6 / (1 + (3.8e-05 / Cai)^1.4))
  i_Ks = g_Ks * xs1 * xs2 * (V - E_Ks)
Component slow_delayed_rectifier_potassium_current_xs1_gate
  values: xs1 = 0.00445683
  xs1_infinity = 1 / (1 + exp((-(V - 1.5)) / 16.7))
  tau_xs1 = 0.001 / (7.19e-05 * (V + 30) / (1 - exp((-0.148) * (V + 30))) + 0.000131 * (V + 30) / (exp(0.0687 * (V + 30)) - 1))
  d(xs1)/dtime = (xs1_infinity - xs1) / tau_xs1
Component slow_delayed_rectifier_potassium_current_xs2_gate
  values: xs2 = 0.00445683
  xs2_infinity = 1 / (1 + exp((-(V - 1.5)) / 16.7))
  tau_xs2 = 4 * 0.001 / (7.19e-05 * (V + 30) / (1 - exp((-0.148) * (V + 30))) + 0.000131 * (V + 30) / (exp(0.0687 * (V + 30)) - 1))
  d(xs2)/dtime = (xs2_infinity - xs2) / tau_xs2
Component time_independent_potassium_current
  g_K1 = 0.75 * sqrt(Ko / 5.4)
  E_K = R * T / F * ln(Ko / Ki)
  i_K1 = g_K1 * K1_infinity * (V - E_K)
Component time_independent_potassium_current_K1_gate
  alpha_K1 = 1020 / (1 + exp(0.2385 * (V - E_K - 59.215)))
  beta_K1 = 1000 * (0.49124 * exp(0.08032 * (V - E_K + 5.476)) + exp(0.06175 * (V - E_K - 594.31))) / (1 + exp((-0.5143) * (V - E_K + 4.753)))
  K1_infinity = alpha_K1 / (alpha_K1 + beta_K1)
Component plateau_potassium_current
  values: g_Kp = 0.00552 milliS per microF
  Kp = 1 / (1 + exp((7.488 - V) / 5.98))
  i_Kp = g_Kp * Kp * (V - E_K)
Component sodium_activated_potassium_current
  values: nKNa = 2.8, kdKNa = 66 millimolar
  g_K_Na = 0 * 0.12848
  pona = 0.85 / (1 + (kdKNa / Nai)^nKNa)
  pov = 0.8 - 0.65 / (1 + exp((V + 125) / 15))
  i_K_Na = g_K_Na * pona * pov * (V - E_K)
Component ATP_sensitive_potassium_current
  values: i_K_ATP_on = 1, nATP = 0.24, nicholsarea = 5e-05, ATPi = 3 millimolar, hATP = 2, kATP = 0.00025 millimolar
  g_K_ATP = i_K_ATP_on * 0.000193 / nicholsarea
  pATP = 1 / (1 + (ATPi / kATP)^hATP)
  GKbaraATP = g_K_ATP * pATP * (Ko / 4)^nATP
  i_K_ATP = GKbaraATP * (V - E_K)
Component transient_outward_current
  g_to = 0 * 0.5
  rvdv = exp(V / 100)
  i_to = g_to * zdv^3 * ydv * rvdv * (V - E_K)
Component transient_outward_current_zdv_gate
  values: zdv = 0.5
  alpha_zdv = 10000 * exp((V - 40) / 25) / (1 + exp((V - 40) / 25))
  beta_zdv = 10000 * exp((-(V + 90)) / 25) / (1 + exp((-(V + 90)) / 25))
  tau_zdv = 1 / (alpha_zdv + beta_zdv)
  zdv_ss = alpha_zdv / (alpha_zdv + beta_zdv)
  d(zdv)/dtime = (zdv_ss - zdv) / tau_zdv
Component transient_outward_current_ydv_gate
  values: ydv = 0.5
  alpha_ydv = 15 / (1 + exp((V + 60) / 5))
  beta_ydv = 100 * exp((V + 25) / 5) / (1 + exp((V + 25) / 5))
  tau_ydv = 1 / (alpha_ydv + beta_ydv)
  ydv_ss = alpha_ydv / (alpha_ydv + beta_ydv)
  d(ydv)/dtime = (ydv_ss - ydv) / tau_ydv
Component sarcolemmal_calcium_pump
  values: K_mpCa = 0.0005 millimolar, I_pCa = 1.15 microA per microF
  i_p_Ca = I_pCa * Cai / (K_mpCa + Cai)
Component sodium_background_current
  values: g_Nab = 0.004 milliS per microF
  i_Na_b = g_Nab * (V - E_Na)
Component calcium_background_current
  values: g_Cab = 0.003016 milliS per microF
  E_Ca = R * T / (2 * F) * ln(Cao / Cai)
  i_Ca_b = g_Cab * (V - E_Ca)
Component sodium_potassium_pump
  values: I_NaK = 2.25 microA per microF, K_mNai = 10 millimolar, K_mKo = 1.5 millimolar
  sigma = 1 / 7 * (exp(Nao / 67.3) - 1)
  f_NaK = 1 / (1 + 0.1245 * exp((-0.1) * V * F / (R * T)) + 0.0365 * sigma * exp((-V) * F / (R * T)))
  i_NaK = I_NaK * f_NaK * 1 / (1 + (K_mNai / Nai)^2) * Ko / (Ko + K_mKo)
Component non_specific_calcium_activated_current
  values: K_m_ns_Ca = 0.0012 millimolar
  P_ns_Ca = 0 * 1.75e-07
  I_ns_Na = P_ns_Ca * 1^2 * V * F^2 / (R * T) * (gamma_Nai * Nai * exp(1 * V * F / (R * T)) - gamma_Nao * Nao) / (exp(1 * V * F / (R * T)) - 1)
  I_ns_K = P_ns_Ca * 1^2 * V * F^2 / (R * T) * (gamma_Ki * Ki * exp(1 * V * F / (R * T)) - gamma_Ko * Ko) / (exp(1 * V * F / (R * T)) - 1)
  i_ns_Na = I_ns_Na * 1 / (1 + (K_m_ns_Ca / Cai)^3)
  i_ns_K = I_ns_K * 1 / (1 + (K_m_ns_Ca / Cai)^3)
  i_ns_Ca = i_ns_Na + i_ns_K
Component Na_Ca_exchanger
  values: c1 = 0.00025 microA per microF, c2 = 0.0001 millimolar, gamma = 0.15
  i_NaCa = c1 * exp((gamma - 1) * V * F / (R * T)) * (exp(V * F / (R * T)) * Nai^3 * Cao - Nao^3 * Cai) / (1 + c2 * exp((gamma - 1) * V * F / (R * T)) * (exp(V * F / (R * T)) * Nai^3 * Cao + Nao^3 * Cai))
Component calcium_dynamics
  values: G_rel_max = 60000 per second, G_rel_overload = 4000 per second, tau_tr = 0.18 second, K_mrel = 0.0008 millimolar, delta_Ca_ith = 0.00018 millimolar, CSQN_max = 10 millimolar, K_mCSQN = 0.8 millimolar, K_mup = 0.00092 millimolar, I_up = 8.75 millimolar per second, Ca_NSR_max = 15 millimolar, Cai = 6e-05 millimolar, Cao = 1.8 millimolar, Ca_JSR = 1.8 millimolar, Ca_NSR = 1.8 millimolar, K_mTn = 0.0005 millimolar, K_mCMDN = 0.00238 millimolar, Tn_max = 0.07 millimolar, CMDN_max = 0.05 millimolar, APtrack = 0, APtrack2 = 0, APtrack3 = 0, Cainfluxtrack = 0, OVRLDtrack = 0, OVRLDtrack2 = 0, OVRLDtrack3 = 0, CSQNthresh = 0.7 millimolar, Logicthresh = 0.98
  V_JSR = 0.0048 / 0.68 * V_myo
  V_NSR = 0.0552 / 0.68 * V_myo
  d(APtrack)/dtime = {100000 * (1 - APtrack) - 500 * APtrack if dVdt > 150000; otherwise (-500) * APtrack}
  d(APtrack2)/dtime = {100000 * (1 - APtrack2) - 500 * APtrack2 if APtrack < 0.2 and APtrack > 0.18; otherwise (-500) * APtrack2}
  d(APtrack3)/dtime = {100000 * (1 - APtrack3) - 500 * APtrack3 if APtrack < 0.2 and APtrack > 0.18; otherwise (-10) * APtrack3}
  d(Cainfluxtrack)/dtime = {(-A_cap) * (i_CaCa + i_Ca_T - i_NaCa + i_p_Ca + i_Ca_b) / (2 * V_myo * F) if APtrack > 0.2; 0 if APtrack2 > 0.01 and APtrack <= 0.2; otherwise (-500) * Cainfluxtrack}
  d(OVRLDtrack)/dtime = {50000 * (1 - OVRLDtrack) if 1 / (1 + K_mCSQN / Ca_NSR) > CSQNthresh and OVRLDtrack3 < 0.37 and APtrack3 < 0.37; otherwise (-500) * OVRLDtrack}
  d(OVRLDtrack2)/dtime = {50000 * (1 - OVRLDtrack2) if OVRLDtrack > Logicthresh and OVRLDtrack2 < Logicthresh; otherwise (-500) * OVRLDtrack2}
  d(OVRLDtrack3)/dtime = {50000 * (1 - OVRLDtrack3) if OVRLDtrack > Logicthresh and OVRLDtrack3 < Logicthresh; otherwise (-10) * OVRLDtrack3}
  G_rel = {G_rel_max * (Cainfluxtrack - delta_Ca_ith) / (K_mrel + Cainfluxtrack - delta_Ca_ith) * (1 - APtrack2) * APtrack2 if Cainfluxtrack > delta_Ca_ith; G_rel_overload * (1 - OVRLDtrack2) * OVRLDtrack2 if Cainfluxtrack <= delta_Ca_ith and OVRLDtrack2 > 0; otherwise 0}
  i_rel = G_rel * (Ca_JSR - Cai)
  i_up = I_up * Cai / (Cai + K_mup)
  K_leak = I_up / Ca_NSR_max
  i_leak = K_leak * Ca_NSR
  i_tr = (Ca_NSR - Ca_JSR) / tau_tr
  d(Ca_JSR)/dtime = 1 / (1 + CSQN_max * K_mCSQN / (K_mCSQN + Ca_JSR)^2) * (i_tr - i_rel)
  d(Ca_NSR)/dtime = (-i_tr) * V_JSR / V_NSR - i_leak + i_up
  d(Cai)/dtime = 1 / (1 + CMDN_max * K_mCMDN / (K_mCMDN + Cai)^2 + Tn_max * K_mTn / (K_mTn + Cai)^2) * ((-A_cap) * (i_CaCa + i_Ca_T - 2 * i_NaCa + i_p_Ca + i_Ca_b) / (2 * V_myo * F) + i_rel * V_JSR / V_myo + (i_leak - i_up) * V_NSR / V_myo)
Component ionic_concentrations
  values: Nai = 9 millimolar, Nao = 132 millimolar, Ki = 141.2 millimolar, Ko = 4.5 millimolar, A_cap = 1.434e-07 mm2, preplength = 0.001 mm, radius = 0.00011 mm
  volume = pi * preplength * radius^2
  V_myo = 0.68 * volume
  d(Nai)/dtime = (-(i_Na + i_CaNa + i_Na_b + i_ns_Na + i_NaCa * 3 + i_NaK * 3)) * A_cap / (V_myo * F)
  d(Ki)/dtime = (-(i_CaK + i_Kr + i_Ks + i_K1 + i_Kp + i_K_Na + i_K_ATP + i_to + i_ns_K + (-i_NaK) * 2)) * A_cap / (V_myo * F)